Reaction: (9E)-myristelaidoyl-CoA(4-) + NADP(+) + 2 H2O = tetradecanoyl-CoA + H(+) + O2 + NADPH
Mass and charge balanced.
Compounds:
- (9E)-myristelaidoyl-CoA(4-) (MNXM1103804; chebi:234365), C35H56N7O17P3S, charge -4, SMILES CCCC/C=C/CCCCCCCC(=O)SCCNC(=O)CCNC(=O)[C@H](O)C(C)(C)COP(=O)([O-])OP(=O)([O-])OC[C@H]1O[C@@H](N2C=NC3=C2N=CN=C3N)[C@H](O)[C@@H]1OP(=O)([O-])[O-]
- NADP(+) (MNXM5; chebi:58349), C21H25N7O17P3, charge -3, SMILES NC(=O)C1=CC=C[N+]([C@@H]2O[C@H](COP(=O)([O-])OP(=O)([O-])OC[C@H]3O[C@@H](N4C=NC5=C4N=CN=C5N)[C@H](OP(=O)([O-])[O-])[C@@H]3O)[C@@H](O)[C@H]2O)=C1
- H2O (WATER; mnx:WATER), H2O, charge 0, SMILES [H]O[H]
- tetradecanoyl-CoA (MNXM1104283; chebi:57385), C35H58N7O17P3S, charge -4, SMILES CCCCCCCCCCCCCC(=O)SCCNC(=O)CCNC(=O)[C@H](O)C(C)(C)COP(=O)([O-])OP(=O)([O-])OC[C@H]1O[C@@H](N2C=NC3=C2N=CN=C3N)[C@H](O)[C@@H]1OP(=O)([O-])[O-]
- H(+) (MNXM1; mnx:PROTON), H, charge 1, SMILES [H+]
- O2 (MNXM735438; chebi:15379), O2, charge 0, SMILES O=O
- NADPH (MNXM738702; chebi:57783), C21H26N7O17P3, charge -4, SMILES NC(=O)C1=CN([C@@H]2O[C@H](COP(=O)([O-])OP(=O)([O-])OC[C@H]3O[C@@H](N4C=NC5=C4N=CN=C5N)[C@H](OP(=O)([O-])[O-])[C@@H]3O)[C@@H](O)[C@H]2O)C=CC1

The same reaction in each source database:
- BiGG: 2 H2O H2O + Nicotinamide adenine dinucleotide phosphate + 9E-Tetradecenoyl Coenzyme A = H+ + Nicotinamide adenine dinucleotide phosphate - reduced + O2 O2 + Tetradecanoyl-CoA (n-C14:0CoA)
- VMH: O2 + h + Nicotinamide adenine dinucleotide phosphate - reduced + Tetradecanoyl-CoA (n-C14:0CoA) => 2 Water + Nicotinamide adenine dinucleotide phosphate + 9E-Tetradecenoyl Coenzyme A

Names: Stearoyl Coenzyme A 9-Desaturase

Source identifiers: BiGG HMR_2281, VMH HMR_2281
MetaNetX MNXR158487
